Reaction: UDP-N-acetyl-alpha-D-muramoyl-L-alanyl-gamma-D-glutamyl-L-lysine + D-alanyl-D-alanine + ATP = H(+) + ADP + UDP-N-acetyl-alpha-D-muramoyl-L-alanyl-gamma-D-glutamyl-L-lysyl-D-alanyl-D-alanine + phosphate
Mass and charge balanced.
Compounds:
- UDP-N-acetyl-alpha-D-muramoyl-L-alanyl-gamma-D-glutamyl-L-lysine (MNXM1108472; chebi:83903), C34H52N7O24P2, charge -3, SMILES CC(=O)N[C@H]1[C@@H](OP(=O)([O-])OP(=O)([O-])OC[C@H]2O[C@@H](N3C=CC(=O)NC3=O)[C@H](O)[C@@H]2O)O[C@H](CO)[C@@H](O)[C@@H]1O[C@H](C)C(=O)N[C@@H](C)C(=O)N[C@H](CCC(=O)N[C@@H](CCCC[NH3+])C(=O)[O-])C(=O)[O-]
- D-alanyl-D-alanine (MNXM1364010; chebi:57822), C6H12N2O3, charge 0, SMILES C[C@@H]([NH3+])C(=O)N[C@H](C)C(=O)[O-]
- ATP (MNXM3; chebi:30616), C10H12N5O13P3, charge -4, SMILES NC1=NC=NC2=C1N=CN2[C@@H]1O[C@H](COP(=O)([O-])OP(=O)([O-])OP(=O)([O-])[O-])[C@@H](O)[C@H]1O
- H(+) (MNXM1; mnx:PROTON), H, charge 1, SMILES [H+]
- ADP (MNXM40333; chebi:456216), C10H12N5O10P2, charge -3, SMILES NC1=NC=NC2=C1N=CN2[C@@H]1O[C@H](COP(=O)([O-])OP(=O)([O-])[O-])[C@@H](O)[C@H]1O
- UDP-N-acetyl-alpha-D-muramoyl-L-alanyl-gamma-D-glutamyl-L-lysyl-D-alanyl-D-alanine (MNXM730303; chebi:70758), C40H62N9O26P2, charge -3, SMILES CC(=O)N[C@H]1[C@@H](OP(=O)([O-])OP(=O)([O-])OC[C@H]2O[C@@H](N3C=CC(=O)NC3=O)[C@H](O)[C@@H]2O)O[C@H](CO)[C@@H](O)[C@@H]1O[C@H](C)C(=O)N[C@@H](C)C(=O)N[C@H](CCC(=O)N[C@@H](CCCC[NH3+])C(=O)N[C@H](C)C(=O)N[C@H](C)C(=O)[O-])C(=O)[O-]
- phosphate (MNXM9; chebi:43474), HO4P, charge -2, SMILES [H]OP(=O)([O-])[O-]

The same reaction in each source database:
- KEGG: ATP + UDP-N-acetylmuramoyl-L-alanyl-gamma-D-glutamyl-L-lysine + D-Alanyl-D-alanine <=> ADP + Orthophosphate + UDPMurNAc(oyl-L-Ala-D-gamma-Glu-L-Lys-D-Ala-D-Ala)
- MetaCyc: UDP-N-acetyl-alpha-D-muramoyl-L-alanyl-gamma-D-glutamyl-L-lysine + D-alanyl-D-alanine + ATP => H+ + UDP-N-acetyl-alpha-D-muramoyl-L-alanyl-gamma-D-glutamyl-L-lysyl-D-alanyl-D-alanine + phosphate + ADP
- Rhea: UDP-N-acetyl-alpha-D-muramoyl-L-alanyl-gamma-D-glutamyl-L-lysine + D-alanyl-D-alanine + ATP = UDP-N-acetyl-alpha-D-muramoyl-L-alanyl-gamma-D-glutamyl-L-lysyl-D-alanyl-D-alanine + ADP + phosphate + H(+)
- ModelSEED: ATP + Ala-Ala + UDP-N-acetylmuramoyl-L-alanyl-gamma-D-glutamyl-L-lysine = ADP + Phosphate + H+ + UDPMurAc(oyl-L-Ala-D-gamma-Glu-L-Lys-D-Ala-D-Ala)

Names: UDP-N-acetylmuramoyl-L-alanyl-D-glutamyl-L-lysine:alanyl-D-alanine ligase (ADP-forming); UDP-N-acetylmuramoyl-L-alanyl-D-glutamyl-L-lysine:alanyl-D-alanine; UDP-N-acetylmuramoyl-L-alanyl-D-glutamyl-L-lysyl-D-alanyl-D-alanine synthetase (gamma-glutamate); UGLDDS2; UDP-N-acetylmuramoyl-tripeptide--D-alanyl-D-alanine ligase
EC numbers: 6.3.2.10 (UDP-N-acetylmuramoyl-tripeptide--D-alanyl-D-alanine ligase)
Source identifiers: KEGG R04573, MetaCyc 6.3.2.10-RXN, Rhea 16085, ModelSEED rxn03141
MetaNetX MNXR148804
